Pathway figure: Molecular crosstalk between the ER and ErbB1/ErbB2 cellular signaling pathways in endocrine-resistant ErbB2-positive breast cancer cells
Paper: Management of ErbB2-positive Breast Cancer: Insights from Preclinical and Clinical Studies with Lapatinib. Charles Vogel, et al. Jpn J Clin Oncol. 2010 Nov;40(11):999-1013. PMC2964177, F5

Caption: Molecular crosstalk between the ER and ErbB1/ErbB2 cellular signaling pathways in endocrine-resistant ErbB2-positive breast cancer cells. Estrogen bound to the ER activates estrogen-regulated genes via a classical signaling pathway. ErbB1/ErbB2 stimulation by growth factors results in activation of the PI3K/Akt and MAPK signaling pathways, leading to tumor cell growth. Long-term tamoxifen therapy may promote endocrine resistance via bidirectional crosstalk between the ER and growth factor receptor (i.e. IGF-1R or ErbB1/ErbB2) signaling pathway components. Bidirectional activation of these pathways promotes ER phosphorylation and ER target gene transcription as well as ErbB1/ErbB2/MAPK-mediated signaling and IGF-1R-mediated PI3K/Akt growth signaling pathways. Modulation of these pathways by combined use of lapatinib and anti-estrogen therapy (e.g. letrozole) may overcome endocrine resistance. CBP, cAMP response element binding protein (CREB)-binding protein; ER, estrogen receptor; ErbB1, human epidermal growth factor receptor 1; ErbB2, human epidermal growth factor receptor 2; mitogen-activated protein kinase; MEK, mitogen-activated protein kinase kinase; P, phosphate; p90RSK, p90 ribosomal S6 kinase; p160, p160 steroid receptor co-activator protein(s); PI3K, phosphatidylinositol-3-kinase; PTEN, phosphatase and tensin homologue deleted on chromosome 10; RAF, murine leukemia viral oncogene homologue 1; SOS, son-of-seven less guanine nucleotide exchange factor. Figure adapted from the publication by Johnston () (Fig. ) with permission from the American Association for Cancer Research.
